Pathway figure: An illustration of the combination effect of H2S donors, metformin, and simvastatin in facilitating acidification-induced cell death
Paper: Role of hydrogen sulfide donors in cancer development and progression. Ebenezeri Erasto Ngowi, et al. Int J Biol Sci. 2021;17(1):73-88. PMC7757040, F3
Automatic matches of the figure's words to Homo sapiens gene names (unchecked): MFAP1, PRKAG2, PRKAA1, PRKAA2, PRKAB1, PRKAB2, PRKAG1, PRKAG3

Caption: An illustration of the combination effect of H2S donors, metformin, and simvastatin in facilitating acidification-induced cell death. Metformin inhibits mitochondria complex 1, leading to the accumulation of AMP and the downstream activation of AMPK pathway. Next, AMPK increases NADPH which in turn facilitates the conversion of pyruvate into lactic acid thereby increasing intracellular acidity. H2S donors promote glycolysis and inhibit the activities of intracellular acidity regulators (NHEs and EAs). On the other hand, simvastatin prevents the exportation of lactate by inhibiting MCT-4. Together, all these processes cause cell death by decreasing intracellular pH. (AMPK: AMP-activated protein kinase; NADPH: nicotinamide adenine dinucleotide phosphate; NHES: sodium/proton exchangers; AEs: anion exchangers; MCT-4: monocarboxylate transporter-4).
